EC 1.1.99.12: sorbose dehydrogenase (BRENDA)
Reaction: L-sorbose + acceptor = 5-dehydro-D-fructose + reduced acceptor
Class: Oxidoreductases > Acting on the CH-OH group of donors > With unknown physiological acceptors
Synonyms: D-sorbitol dehydrogenase, dehydrogenase, sorbose, membrane-bound L-sorbose dehydrogenase, SDH, SldA, SldB, SLDH, sorbose dehydrogenase, sorbose/sorbosone dehydrogenase
KEGG pathways: Fatty acid degradation
BRENDA pathways: ascorbate metabolism

Protein:
- Gluconobacter oxydans, Escherichia coli, Ketogulonicigenium vulgare, Ketogulonicigenium vulgare DSM 4025, Ketogulonicigenium vulgare HB602, Gluconobacter oxydans WSH-003 [Sato 1969, Hao 2002, Zhang 2006, Fu 2007, Zhu 2012, Cai 2012, Du 2013, Wang 2016, Hu 2015]
- DSM 4025; Ketogulonicigenium vulgare [Fu 2007]
- isolated from japanese persimmon; Gluconobacter oxydans, Gluconobacter oxydans T-100 [Saito 1997]
- strain DSM 4025; Gluconobacter oxydans [Asakura 1999]

Natural substrates and products:
- D-sorbitol + acceptor -> L-sorbose + reduced acceptor; Gluconobacter oxydans, Gluconobacter oxydans WSH-003 [Hu 2015]
- L-sorbose + 2,6-dichlorophenolindophenol -> 5-keto-D-fructose + reduced 2,6-dichlorophenolindophenol (no activity with D-fructose, sucrose and dulcitol); Gluconobacter oxydans [Sato 1969]
- L-sorbose + acceptor -> 5-dehydro-D-fructose + reduced acceptor; Ketogulonicigenium vulgare, Ketogulonicigenium vulgare DSM 4025 [Cai 2012]
- L-sorbose + acceptor -> L-sorbosone + reduced acceptor; Gluconobacter oxydans, Gluconobacter oxydans T-100 [Saito 1997, Hao 2002]
- L-sorbose + acceptor -> L-sorbosone + reduced acceptor (strain DSM 4025, enzyme has both L-sorbose dehydrogenase and L-sorbosone dehydrogenase activity, 10.9% of activity with 1-propanol); Gluconobacter oxydans [Asakura 1999]

Substrates and products:
- 1-butanol + acceptor -> n-butanal + reduced acceptor (strain DSM 4025, 69.4% of activity with 1-propanol); Gluconobacter oxydans [Asakura 1999]
- 1-pentanol + acceptor -> n-pentanal + reduced acceptor (strain DSM 4025, 49.8% of activity with 1-propanol); Gluconobacter oxydans [Asakura 1999]
- 1-propanol + acceptor -> n-propanal + reduced acceptor; Gluconobacter oxydans [Asakura 1999]
- 2-butanol + acceptor -> 2-butanone + reduced acceptor (strain DSM 4025, 87.4% of activity with 1-propanol); Gluconobacter oxydans [Asakura 1999]
- 2-propanol + acceptor -> acetone + reduced acceptor (strain DSM 4025, 78.2% of activity with 1-propanol); Gluconobacter oxydans [Asakura 1999]
- D-fructose + acceptor -> 2-keto-D-gulonate + reduced acceptor (strain DSM 4025, 6.6% of activity with 1-propanol); Gluconobacter oxydans [Asakura 1999]
- D-galactose + 2,6-dichlorophenolindophenol -> ? (180% of activity with L-sorbose); Gluconobacter oxydans [Sato 1969]
- D-gluconate + 2,6-dichlorophenolindophenol -> ? (135% of activity with L-sorbose); Gluconobacter oxydans [Sato 1969]
- D-glucose + 2,6-dichlorophenolindophenol -> 2-dehydro-D-glucose + reduced 2,6-dichlorophenolindophenol (382% of activity with L-sorbose); Gluconobacter oxydans [Sato 1969]
- D-glucose + acceptor -> D-gluconic acid + reduced acceptor (strain DSM 4025, 25.3% of activity with 1-propanol); Gluconobacter oxydans [Asakura 1999]
- D-mannitol + 2,6-dichlorophenolindophenol -> ? (328% of activity with L-sorbose); Gluconobacter oxydans [Sato 1969]
- D-mannitol + acceptor -> ? + reduced acceptor (strain DSM 4025, 16.2% of activity with 1-propanol); Gluconobacter oxydans [Asakura 1999]
- D-mannose + 2,6-dichlorophenolindophenol -> ? (190% of activity with L-sorbose); Gluconobacter oxydans [Sato 1969]
- D-sorbitol + 2,6-dichlorophenolindophenol -> ? (728% of activity with L-sorbose); Gluconobacter oxydans [Sato 1969]
- D-sorbitol + 2,6-dichlorophenolindophenol -> L-sorbose + reduced 2,6-dichlorophenolindophenol; Gluconobacter oxydans, Gluconobacter oxydans WSH-003 [Wang 2016]
- D-sorbitol + acceptor -> D-glucose + D-gluconic acid + L-sorbose + reduced acceptor (strain DSM 4025, 7.1% of activity with 1-propanol); Gluconobacter oxydans [Asakura 1999]
- D-xylose + 2,6-dichlorophenolindophenol -> ? (355% of activity with L-sorbose); Gluconobacter oxydans [Sato 1969]
- DL-glyceraldehyde + acceptor -> ? + reduced acceptor (strain DSM 4025, 80.2% of activity with 1-propanol); Gluconobacter oxydans [Asakura 1999]
- ethanol + acceptor -> ethanal + reduced acceptor (strain DSM 4025, 88.6% of activity with 1-propanol); Gluconobacter oxydans [Asakura 1999]
- glycerol + 2,6-dichlorophenolindophenol -> ? (327% of activity with L-sorbose); Gluconobacter oxydans [Sato 1969]
- iso-erythritol + 2,6-dichlorophenolindophenol -> ? (236% of activity with L-sorbose); Gluconobacter oxydans [Sato 1969]
- L-arabinose + 2,6-dichlorophenolindophenol -> ? (318% of activity with L-sorbose); Gluconobacter oxydans [Sato 1969]
- L-sorbose + 2,6-dichlorophenolindophenol -> L-sorbosone + reduced 2,6-dichlorophenolindophenol (2,6-dichlorophenol-indophenol decolouration assay); Escherichia coli, Ketogulonicigenium vulgare [Fu 2007]
- L-sorbose + acceptor -> 5-dehydro-D-fructose + reduced acceptor; Gluconobacter oxydans [Zhang 2006]
- L-sorbose + oxidized 2,6-dichlorophenolindophenol -> 5-dehydro-D-fructose + reduced 2,6-dichlorophenolindophenol; Ketogulonicigenium vulgare [Zhu 2012]
- L-sorbosone + acceptor -> 2-keto-L-gulonate + reduced acceptor (strain DSM 4025, 16.2% of activity with 1-propanol); Gluconobacter oxydans [Asakura 1999]
- maltose + 2,6-dichlorophenolindophenol -> 4-O-alpha-D-ribo-hexopyranosyl-3-ulose-beta-D-glucopyranose + reduced 2,6-dichlorophenolindophenol (282% of activity with L-sorbose); Gluconobacter oxydans [Sato 1969]
- n-heptanol + acceptor -> n-heptanal + reduced acceptor (strain DSM 4025, 47.7% of activity with 1-propanol); Gluconobacter oxydans [Asakura 1999]
- n-hexanol + acceptor -> n-hexanal + reduced acceptor (strain DSM 4025, 49.1% of activity with 1-propanol); Gluconobacter oxydans [Asakura 1999]
- polyethylene glycol 100 + acceptor -> ? (strain DSM 4025, 68.9% of activity with 1-propanol); Gluconobacter oxydans [Asakura 1999]
- polyvinyl alcohol + acceptor -> oxidized polyvinyl alcohol + reduced acceptor (strain DSM 4025, 38.1% of activity with 1-propanol); Gluconobacter oxydans [Asakura 1999]
- propionaldehyde + acceptor -> propanoate + reduced acceptor (strain DSM 4025, 83.3% of activity with 1-propanol); Gluconobacter oxydans [Asakura 1999]

Cofactors:
- cytochrome c (strain DSM 4025, physiological electron acceptor); Gluconobacter oxydans [Asakura 1999]
- pyrroloquinoline quinone; Escherichia coli, Ketogulonicigenium vulgare, Gluconobacter oxydans [Fu 2007, Wang 2016, Hu 2015]
- pyrroloquinoline quinone (strain DSM 4025, non-covalently bound, 2 mol PQQ/mol enzyme); Gluconobacter oxydans [Asakura 1999]

Activators (+):
- azide (1 mM, 30-40% increase in activity, 2,6-dichlorophenol as electron acceptor); Gluconobacter oxydans [Sato 1969]
- Ca2+; Gluconobacter oxydans [Zhang 2006]
- cyanide (1 mM, 30-40% increase in activity, 2,6-dichlorophenol as electron acceptor); Gluconobacter oxydans [Sato 1969]
- FeCl3; Gluconobacter oxydans [Hao 2002]

Inhibitors (-):
- Ag+ (1 mM, complete inhibition); Gluconobacter oxydans [Sato 1969]
- Citric acid; Gluconobacter oxydans [Zhang 2006]
- CoCl2 (strain DSM 4025, 5 mM, 84% inhibition); Gluconobacter oxydans [Asakura 1999]
- CoCl2 (strong inhibition); Gluconobacter oxydans [Hao 2002]
- Cu2+; Gluconobacter oxydans [Zhang 2006]
- Cu2+ (1 mM, complete inhibition); Gluconobacter oxydans [Sato 1969]
- EDTA; Gluconobacter oxydans [Zhang 2006]
- EDTA (strain DSM 4025, 5 mM, 87% inhibition); Gluconobacter oxydans [Asakura 1999]
- EGTA (strain DSM 4025, 5 mM, 89% inhibition); Gluconobacter oxydans [Asakura 1999]
- Fe2+; Gluconobacter oxydans [Zhang 2006]
- FeCl2 (strain DSM 4025, 5 mM, 89% inhibition); Gluconobacter oxydans [Asakura 1999]
- FeCl3 (strain DSM 4025, 5 mM, 97% inhibition); Gluconobacter oxydans [Asakura 1999]
- Hg2+ (1 mM, complete inhibition); Gluconobacter oxydans [Sato 1969]
- NiSO4 (strain DSM 4025, 5 mM, 77% inhibition); Gluconobacter oxydans [Asakura 1999]
- p-chloromercuribenzoate (1 mM, 40% inhibition); Gluconobacter oxydans [Sato 1969]
- Phenylmercuric nitrate (1 mM, 40% inhibition); Gluconobacter oxydans [Sato 1969]
- Semicarbazide (1 mM, 40% inhibition); Gluconobacter oxydans [Sato 1969]
- ZnCl2 (strain DSM 4025, 5 mM, 90% inhibition); Gluconobacter oxydans [Asakura 1999]

KM:
- 2 mM for 1-propanol (strain DSM 4025); Gluconobacter oxydans [Asakura 1999]
- 230 mM for L-sorbose (strain DSM 4025); Gluconobacter oxydans [Asakura 1999]
- 36 mM for L-sorbose; Gluconobacter oxydans [Zhang 2006]
- 4.3 mM for L-sorbose; Gluconobacter oxydans [Sato 1969]

Specific activity:
- 0.0099 µmol/min/mg; Gluconobacter oxydans [Sato 1969]
- 10.3 µmol/min/mg (promoters has strong activity); Escherichia coli [Fu 2007]
- 6.73 µmol/min/mg (strain DSM 4025); Gluconobacter oxydans [Asakura 1999]

Function:
- physiological function (overexpression of sorbose dehydrogenase in Ketogulonigenium vulgare leads to a metabolic burden that enhances 2-keto-L-gulonic acid production); Ketogulonicigenium vulgare [Du 2013]

Localisation:
- particle-bound; Gluconobacter oxydans [Sato 1969]

Subunits:
- x * 58000, SDS-PAGE; Gluconobacter oxydans [Saito 1997]
- dimer (strain DSM 4025, 1 * 62500 + 1 * 64500, SDS-PAGE); Gluconobacter oxydans [Asakura 1999]

Molecular weight:
- 135000 Da (strain DSM 4025, gel filtration); Gluconobacter oxydans [Asakura 1999]
- 190000 Da; Gluconobacter oxydans [Hao 2002]
- 46000 Da (SDS-PAGE); Gluconobacter oxydans [Hao 2002]
- 58000 Da (x * 58000, SDS-PAGE); Gluconobacter oxydans [Saito 1997]
- 60000 Da; Gluconobacter oxydans [Zhang 2006]
- 62500 Da (strain DSM 4025, 1 * 62500 + 1 * 64500, SDS-PAGE); Gluconobacter oxydans [Asakura 1999]
- 64500 Da (strain DSM 4025, 1 * 62500 + 1 * 64500, SDS-PAGE); Gluconobacter oxydans [Asakura 1999]

pH optimum:
- 6.2; Gluconobacter oxydans [Zhang 2006]
- 6.4; Gluconobacter oxydans [Sato 1969]
- 7-9 (strain DSM 4025); Gluconobacter oxydans [Asakura 1999]
- 7.4; Gluconobacter oxydans [Hao 2002]
- 9; Gluconobacter oxydans [Saito 1997]

pH range:
- 5-8.7 (pH 5.0: about 40% of activity maximum, pH 8.7: about 30% of activity maximum); Gluconobacter oxydans [Sato 1969]

Temperature optimum:
- 20 °C (assay at); Gluconobacter oxydans [Sato 1969]
- 30 °C; Gluconobacter oxydans [Zhang 2006]
- 30-40 °C (strain DSM 4025); Gluconobacter oxydans [Asakura 1999]
- 55 °C; Gluconobacter oxydans [Hao 2002]

Temperature range:
- 10-50 °C (strain DSM 4025); Gluconobacter oxydans [Asakura 1999]

pH stability:
- strain DSM 4025, enzyme is stable in alkaline pH and unstable with increasing acidity; Gluconobacter oxydans [Asakura 1999]
- 4 (30 min, 20°C, complete inactivation); Gluconobacter oxydans [Sato 1969]
- 6-6.5 (30 min, 20°C, highest stability); Gluconobacter oxydans [Sato 1969]
- 7.5 (30 min, 20°C, complete inactivation); Gluconobacter oxydans [Sato 1969]

Thermal stability:
- strain DSM 4025, enzyme is stable at and below 30°C, but unstable above 40°C; Gluconobacter oxydans [Asakura 1999]
- 40 °C (5 min, complete inactivation); Gluconobacter oxydans [Sato 1969]

Cloning:
- constructs with and without sequences of promoters, identification of the transcription initiation site; Escherichia coli [Fu 2007]
- expressed in Escherichia coli JM109 cells; Ketogulonicigenium vulgare, Gluconobacter oxydans [Cai 2012, Wang 2016]
- expression in Escherichia coli, constructs with and without sequences of promoters, identification of the transcription initiation site; Ketogulonicigenium vulgare [Fu 2007]
- strain T-100, expression in Escherichia coli and Gluconobacter oxydans G624; Gluconobacter oxydans [Saito 1997]

Purification:
- strain DSM 4025, PEG 600, DEAE-Toyopearl, Q-Sepharose; Gluconobacter oxydans [Asakura 1999]

Application:
- food industry (L-sorbose can be catalyzed into L-ascorbic acid by Ketogulonicigenium vulgare, vitamin C industry); Escherichia coli, Ketogulonicigenium vulgare [Fu 2007]

Names used:
- D-sorbitol dehydrogenase; Gluconobacter oxydans [Wang 2016, Hu 2015]
- membrane-bound L-sorbose dehydrogenase; Gluconobacter oxydans [Zhang 2006]
- SDH; Ketogulonicigenium vulgare [Zhu 2012, Cai 2012, Du 2013]
- SldA (subunit); Gluconobacter oxydans [Wang 2016]
- SldB (subunit); Gluconobacter oxydans [Wang 2016]
- SLDH; Gluconobacter oxydans [Hu 2015]
- sorbose dehydrogenase (SDH); Escherichia coli, Ketogulonicigenium vulgare [Fu 2007]
- sorbose/sorbosone dehydrogenase [Toyama 2004]

References:
[Sato 1969] Sato, K.; Yamada, Y.; Aida, K.; Uemura, T. Enzymatic studies on the oxidation of sugar and sugar alcohol. 8. Particle-bound L-sorbose dehydrogenase from Gluconobacter suboxydans (1969), J. Biochem., 66, 521-527.
[Saito 1997] Saito, Y.; Ishil, Y.; Hayashi, H.; Imao, Y.; Akashi, T.; Yoshikawa, K.; Noguchi, Y.; Soeda, S.; Yoshida, M.; Niwa, M.; Hosodo, J.; Shimomura. Cloning of genes coding for L-sorbose and L-sorbosone dehydrogenases from Gluconobacter oxydans and microbial production of 2-keto-L-gulonate, a precursor of L-ascorbic acid, in a recombinant G. oxydans strain (1997), Appl. Environ. Microbiol., 63, 454-460.
[Asakura 1999] Asakura, A.; Hoshino, T. Isolation and Characterization of a New Quinoprotein Dehydrogenase, L-Sorbose/L-Sorbosone Dehydrogenase. (1999), Biosci. Biotechnol. Biochem., 63, 46-53.
[Hao 2002] Hao, L.; Chen, H.; Cao, G.; Cao, T.; Cao, J.; Feng, S.; Zhang, C.; Zhang, Z. Properties and functions of L-sorbose dehydrogenase in two-step fermentation of vitamin C (2002), Yingyong Yu Huanjing Shengwu Xuebao, 8, 204-208.
[Zhang 2006] Zhang, W.; Yan, B.; Wang, J.; Yao, J.; Yu, Z. Purification and characterization of membrane-bound L-sorbose dehydrogenase from Gluconobacter oxydans GO112 (2006), Enzyme Microb. Technol., 38, 643-648.
[Fu 2007] Fu, S.; Zhang, W.; Guo, A.; Wang, J. Identification of promoters of two dehydrogenase genes in Ketogulonicigenium vulgare DSM 4025 and their strength comparison in K. vulgare and Escherichia coli (2007), Appl. Microbiol. Biotechnol., 75, 1127-1132.
[Toyama 2004] Toyama, H.; Mathews, F.S.; Adachi, O.; Matsushita, K. Quinohemoprotein alcohol dehydrogenases: structure, function, and physiology (2004), Arch. Biochem. Biophys., 428, 10-21.
[Zhu 2012] Zhu, Y.; Liu, J.; Du, G.; Zhou, J.; Chen, J. Sporulation and spore stability of Bacillus megaterium enhance Ketogulonigenium vulgare propagation and 2-keto-L-gulonic acid biosynthesis (2012), Biores. Technol., 107, 399-404.
[Cai 2012] Cai, L.; Yuan, M.Q.; Li, Z.J.; Chen, J.C.; Chen, G.Q. Genetic engineering of Ketogulonigenium vulgare for enhanced production of 2-keto-L-gulonic acid (2012), J. Biotechnol., 157, 320-325.
[Du 2013] Du, J.; Bai, W.; Song, H.; Yuan, Y.J. Combinational expression of sorbose/sorbosone dehydrogenases and cofactor pyrroloquinoline quinone increases 2-keto-L-gulonic acid production in Ketogulonigenium vulgare-Bacillus cereus consortium (2013), Metab. Eng., 19C, 50-56.
[Wang 2016] Wang, P.; Xia, Y.; Li, J.; Kang, Z.; Zhou, J.; Chen, J. Overexpression of pyrroloquinoline quinone biosynthetic genes affects L-sorbose production in Gluconobacter oxydans WSH-003 (2016), Biochem. Eng. J., 112, 70-77.
[Hu 2015] Hu, Y.; Wan, H.; Li, J.; Zhou, J. Enhanced production of L-sorbose in an industrial Gluconobacter oxydans strain by identification of a strong promoter based on proteomics analysis (2015), J. Ind. Microbiol. Biotechnol., 42, 1039-1047.